MNXR179903: R_Amioacid_synthesis_c

Reaction: 624 L-alanine + 423 L-leucine + 358 L-histidine + 483 L-proline + 380 L-lysine + 417 L-aspartate + 467 L-threonine + 474 L-valine + 740 glycine + 423 L-isoleucine + 529 L-serine + 372 L-methionine + 319 L-arginine + 378 L-glutamate + 272 L-tryptophan + 336 L-phenylalanine + 307 L-tyrosine + 231 L-cystine = 1000 Amino acid
Not balanced or not checked.
Compounds:
- L-alanine (MNXM1105732; chebi:57972), C3H7NO2, charge 0, SMILES C[C@H]([NH3+])C(=O)[O-]
- L-leucine (MNXM1106761; chebi:57427), C6H13NO2, charge 0, SMILES CC(C)C[C@H]([NH3+])C(=O)[O-]
- L-histidine (MNXM1107769; chebi:57595), C6H9N3O2, charge 0, SMILES [NH3+][C@@H](CC1=CNC=N1)C(=O)[O-]
- L-proline (MNXM114; chebi:60039), C5H9NO2, charge 0, SMILES O=C([O-])[C@@H]1CCC[NH2+]1
- L-lysine (MNXM1364268; chebi:32551), C6H15N2O2, charge 1, SMILES [NH3+]CCCC[C@H]([NH3+])C(=O)[O-]
- L-aspartate (MNXM1364497; chebi:29991), C4H6NO4, charge -1, SMILES [NH3+][C@@H](CC(=O)[O-])C(=O)[O-]
- L-threonine (MNXM142; chebi:57926), C4H9NO3, charge 0, SMILES C[C@@H](O)[C@H]([NH3+])C(=O)[O-]
- L-valine (MNXM199; chebi:57762), C5H11NO2, charge 0, SMILES CC(C)[C@H]([NH3+])C(=O)[O-]
- glycine (MNXM29; chebi:57305), C2H5NO2, charge 0, SMILES [NH3+]CC(=O)[O-]
- L-isoleucine (MNXM728337; chebi:58045), C6H13NO2, charge 0, SMILES CC[C@H](C)[C@H]([NH3+])C(=O)[O-]
- L-serine (MNXM737787; chebi:33384), C3H7NO3, charge 0, SMILES [NH3+][C@@H](CO)C(=O)[O-]
- L-methionine (MNXM738804; chebi:57844), C5H11NO2S, charge 0, SMILES CSCC[C@H]([NH3+])C(=O)[O-]
- L-arginine (MNXM739527; chebi:32682), C6H15N4O2, charge 1, SMILES NC(=[NH2+])NCCC[C@H]([NH3+])C(=O)[O-]
- L-glutamate (MNXM741173; chebi:29985), C5H8NO4, charge -1, SMILES [NH3+][C@@H](CCC(=O)[O-])C(=O)[O-]
- L-tryptophan (MNXM741553; chebi:57912), C11H12N2O2, charge 0, SMILES [NH3+][C@@H](CC1=CNC2=C1C=CC=C2)C(=O)[O-]
- L-phenylalanine (MNXM741664; chebi:58095), C9H11NO2, charge 0, SMILES [NH3+][C@@H](CC1=CC=CC=C1)C(=O)[O-]
- L-tyrosine (MNXM76; chebi:58315), C9H11NO3, charge 0, SMILES [NH3+][C@@H](CC1=CC=C(O)C=C1)C(=O)[O-]
- L-cystine (MNXM927; chebi:35491), C6H12N2O4S2, charge 0, SMILES [NH3+][C@@H](CSSC[C@H]([NH3+])C(=O)[O-])C(=O)[O-]
- Amino acid (MNXM735848; seedM:cpd11612), C2H4NO2*, charge 0, SMILES [*]C([NH3+])C(=O)[O-]

The same reaction in each source database:
- ModelSEED rxn31586 (R_Amioacid_synthesis_c): 0.378 L-Glutamate + 0.74 Glycine + 0.624 L-Alanine + 0.38 L-Lysine + 0.417 L-Aspartate + 0.319 L-Arginine + 0.529 L-Serine + 0.372 L-Methionine + 0.272 L-Tryptophan + 0.336 L-Phenylalanine + 0.307 L-Tyrosine + 0.423 L-Leucine + 0.358 L-Histidine + 0.483 L-Proline + 0.474 L-Valine + 0.467 L-Threonine + 0.423 L-Isoleucine + 0.231 L-Cystine = Amino acid
